MNXR161781: Phospholipid: diacylglycerol acyltransferase (18:1(9Z)/20:5(5Z,8Z,11Z,14Z,17Z)/22:6(4Z,7Z,10Z,13Z,16Z,19Z))

Reaction: 1,2-Diacyl-sn-glycerol(18:1(9Z)/20:5(5Z,8Z,11Z,14Z,17Z)) (MNXM1091549) + Phosphatidylethanolamine(16:1(9Z)/22:6(4Z,7Z,10Z,13Z,16Z,19Z)) (MNXM1093864) = Triacylglycerol (18:1(9Z)/20:5(5Z,8Z,11Z,14Z,17Z)/22:6(4Z,7Z,10Z,13Z,16Z,19Z)) (MNXM1094219) + a 1-acyl-sn-glycero-3-phosphoethanolamine (n-C16:1) (MNXM6601)
Not balanced or not checked.
Compounds:
- 1,2-Diacyl-sn-glycerol(18:1(9Z)/20:5(5Z,8Z,11Z,14Z,17Z)) (MNXM1091549; biggM:12dgr1819Z205n3)
- Phosphatidylethanolamine(16:1(9Z)/22:6(4Z,7Z,10Z,13Z,16Z,19Z)) (MNXM1093864; biggM:pe1619Z226n3)
- Triacylglycerol (18:1(9Z)/20:5(5Z,8Z,11Z,14Z,17Z)/22:6(4Z,7Z,10Z,13Z,16Z,19Z)) (MNXM1094219; biggM:tag1819Z205n3226n3)
- a 1-acyl-sn-glycero-3-phosphoethanolamine (n-C16:1) (MNXM6601; metacycM:CPD0-2151), C21H42NO7P, charge 0, SMILES CCCCCCCCC=CCCCCCC(=O)OC[C@@H](O)COP(=O)([O-])OCC[NH3+]

The same reaction in each source database:
- BiGG PLDAGAT_OLE_EPA_DHA_PE_11_c (Phospholipid: diacylglycerol acyltransferase (18:1(9Z)/20:5(5Z,8Z,11Z,14Z,17Z)/22:6(4Z,7Z,10Z,13Z,16Z,19Z))): 1-Acyl-sn-glycero-3-phosphoethanolamine (n-C16:1) + Triacylglycerol (18:1(9Z)/20:5(5Z,8Z,11Z,14Z,17Z)/22:6(4Z,7Z,10Z,13Z,16Z,19Z)) = 1,2-Diacyl-sn-glycerol(18:1(9Z)/20:5(5Z,8Z,11Z,14Z,17Z)) + Phosphatidylethanolamine(16:1(9Z)/22:6(4Z,7Z,10Z,13Z,16Z,19Z))
